An enzyme

[Reaction]
* L-aspartate 4-semialdehyde + 1-deoxy-D-threo-hexo-2,5-diulose 6-phosphate = 2-amino-3,7-dideoxy-D-threo-hept-6-ulosonate + 2,3-dioxopropyl phosphate

[Reactions in KEGG]
* L-Aspartate 4-semialdehyde + 6-Deoxy-5-ketofructose 1-phosphate <=> 2-Amino-3,7-dideoxy-D-threo-hept-6-ulosonic acid + Hydroxypyruvaldehyde phosphate (R08568)

[Substrates]
* L-aspartate 4-semialdehyde; 1-deoxy-D-threo-hexo-2,5-diulose 6-phosphate

[Products]
* 2-amino-3,7-dideoxy-D-threo-hept-6-ulosonate; 2,3-dioxopropyl phosphate

[Pathways]
* Phenylalanine, tyrosine and tryptophan biosynthesis (map00400)
* Metabolic pathways (map01100)
* Biosynthesis of secondary metabolites (map01110)

This enzyme is 2-amino-3,7-dideoxy-D-threo-hept-6-ulosonate synthase.
EC 2.2.1.10
Class: Transferases > Transferring aldehyde or ketonic groups > Transketolases and transaldolases
Systematic name: L-aspartate 4-semialdehyde:1-deoxy-D-threo-hexo-2,5-diulose 6-phosphate methylglyoxaltransferase
Also called: ADH synthase; ADHS; MJ0400 (gene name)

[Comment]
* The enzyme plays a key role in an alternative pathway of the biosynthesis of 3-dehydroquinate (DHQ), which is involved in the canonical pathway for the biosynthesis of aromatic amino acids. The enzyme can also catalyse the reaction of EC 4.1.2.13, fructose-bisphosphate aldolase.

[Orthologs]
* fructose-bisphosphate aldolase / 2-amino-3,7-dideoxy-D-threo-hept-6-ulosonate synthase (K16306)

[History]
* EC 2.2.1.10 created 2012

[References]
* White RH. L-Aspartate semialdehyde and a 6-deoxy-5-ketohexose 1-phosphate are the precursors to the aromatic amino acids in Methanocaldococcus jannaschii. Biochemistry 43:7618-27 (2004) PMID:15182204
* Samland AK et al. MJ0400 from Methanocaldococcus jannaschii exhibits fructose-1,6-bisphosphate aldolase activity. FEMS Microbiol Lett 281:36-41 (2008) PMID:18318840
* Morar M et al. Structure of 2-amino-3,7-dideoxy-D-threo-hept-6-ulosonic acid synthase, a catalyst in the archaeal pathway for the biosynthesis of aromatic amino acids. Biochemistry 46:10562-71 (2007) PMID:17713928
